miRNAs regulate cell metabolism by targeting key metabolic enzymes and multiple oncogenic signaling pathways
Interplay Between Metabolism and Oncogenic Process: Role of microRNAs. Aastha Arora, et al. Transl Oncogenomics. 2015;7:11-27. PMC4696840, F3

miRNAs regulate cell metabolism by targeting key metabolic enzymes and multiple oncogenic signaling pathways. miRNAs could regulate cell metabolism by modulating the expression of metabolic transporters (like GLUT), enzymes of the glycolytic/TCA cycle (HK2, aldolase, PDK1, etc.), key transcription factors involved in oncogenic transformation (p53, c-Myc, and HIF-1), or oncogenic signaling pathways (AKT/mTOR).Abbreviations: MCT, monocarboxylate transporters; GLUT, glucose transporter; PPP, pentose phosphate pathway; LDH, lactate dehydrogenase; GSH, glutathione; NADP, nicotinamide adenine dinucleotide phosphate; HK2, hexokinase 2; PDH, pyruvate dehydrogenase; PDK, pyruvate dehydrogenase kinase; LKB1, liver kinase B1; PGM, phosphoglycerate mutase; OAA, oxaloacetate; SCO2, synthesis of cytochrome c oxidase 2; ISCU1/2, iron–sulfur cluster assembly proteins; PKM2, pyruvate kinase M2 isoform; PEP, phosphoenolpyruvate; GLS, glutaminase; HIF, hypoxia-inducible factor; PI3K, phosphoinositide 3-kinase; TIGAR, TP53-induced glycolysis and apoptosis regulator; PTEN, phosphatase and tensin homolog; AMPK, adenosine monophosphate-activated protein kinase.

Text mining of the figure suggests these Homo sapiens genes: EGFR, HK2, PTEN, TIGAR, MTOR, PDK1, BAX, GLS, HGF
